Organism: Coxiella burnetii (strain RSA 331 / Henzerling II)

Sub-pathway: chorismate from D-erythrose 4-phosphate and phosphoenolpyruvate
Step 2 of 7: 3-dehydroquinate synthase, gene aroB (COXBURSA331_A2098), UniProt A9NB81, EC 4.2.3.4
  7-phospho-2-dehydro-3-deoxy-D-arabino-heptonate = 3-dehydroquinate + phosphate [RHEA:21968]
  Cofactors: Co(2+), Zn(2+), NAD(+)
  Location: Cytoplasm
  Evidence for the pathway: by sequence model
Step 3 of 7: 3-dehydroquinate dehydratase, gene aroD (COXBURSA331_A0010), UniProt A9N909, EC 4.2.1.10
  3-dehydroquinate = 3-dehydroshikimate + H2O [RHEA:21096]
  Function: Involved in the third step of the chorismate pathway, which leads to the biosynthesis of aromatic amino acids. Catalyzes the cis-dehydration of 3-dehydroquinate (DHQ) and introduces the first double bond of the aromatic ring to yield 3-dehydroshikimate.
  Evidence for the pathway: by sequence model
Step 4 of 7: Shikimate dehydrogenase (NADP(+)), gene aroE (COXBURSA331_A2191), UniProt A9NBH0, EC 1.1.1.25
  shikimate + NADP(+) = 3-dehydroshikimate + NADPH + H(+) [RHEA:17737]
  Evidence for the pathway: by sequence model
Step 5 of 7: Shikimate kinase, gene aroK (COXBURSA331_A2097), UniProt A9NB80, EC 2.7.1.71
  shikimate + ATP = 3-phosphoshikimate + ADP + H(+) [RHEA:13121]
  Cofactors: Mg(2+)
  Location: Cytoplasm
  Evidence for the pathway: by sequence model
Step 6 of 7: 3-phosphoshikimate 1-carboxyvinyltransferase, gene aroA (COXBURSA331_A0640), UniProt A9NC18, EC 2.5.1.19
  3-phosphoshikimate + phosphoenolpyruvate => 5-O-(1-carboxyvinyl)-3-phosphoshikimate + phosphate [RHEA:21256]
  Location: Cytoplasm
  Function: Catalyzes the transfer of the enolpyruvyl moiety of phosphoenolpyruvate (PEP) to the 5-hydroxyl of shikimate-3-phosphate (S3P) to produce enolpyruvyl shikimate-3-phosphate and inorganic phosphate.
  Evidence for the pathway: by sequence model

Pathway: chorismate biosynthesis (metabolic intermediate biosynthesis) in Coxiella burnetii (strain RSA 331 / Henzerling II).
